EC 2.5.1.87, ditrans,polycis-polyprenyl diphosphate synthase [(2E,6E)-farnesyl diphosphate specific] (SABIO-RK enzyme)
Other names: (2E,6E)-farnesyl-diphosphate:isopentenyl-diphosphate cistransferase (adding 10--55 isopentenyl units); RER2; Rer2p; Rer2p Z-prenyltransferase; Srt1p; Srt2p Z-prenyltransferase; ACPT; dehydrodolichyl diphosphate synthase 1
Class: Transferases > Transferring alkyl or aryl groups, other than methyl groups > Transferring alkyl or aryl groups, other than methyl groups

Reactions measured:
- Isopentenyl diphosphate + trans,trans-Farnesyl diphosphate <-> Diphosphate + poly-cis-Polyprenyl diphosphate